Organism: Rhodopseudomonas palustris (strain HaA2)

Sub-pathway: D-ribose 5-phosphate from D-ribulose 5-phosphate (non-oxidative stage)
Step 1 of 1: Ribose-5-phosphate isomerase A, gene rpiA (RPB_3386), UniProt Q2IUM8, EC 5.3.1.6
  aldehydo-D-ribose 5-phosphate = D-ribulose 5-phosphate [RHEA:14657]
  Evidence for the pathway: by sequence model

Pathway: pentose phosphate pathway (carbohydrate degradation) in Rhodopseudomonas palustris (strain HaA2).
